A drug

Properties:
- Formula: C21H27N5OS. 3HCl
- Exact mass: 505.1237
- Mol weight: 506.92

Efficacy:
- Antineoplastic, Topoisomerase II inhibitor

Targets:
- TOP2

Class:
- Antineoplastic
- DG01727  Anthraquinone antineoplastic
- DG01529  Topoisomerase inhibitor
- DG01527  Topoisomerase II inhibitor

Name of this drug: Ledoxantrone trihydrochloride (USAN)
KEGG drug D04685
Also called: Sedoxantrone trihydrochloride

Classification:
- Drug groups > Antineoplastic > DG01727  Anthraquinone antineoplastic
- Drug groups > Antineoplastic > DG01529  Topoisomerase inhibitor > DG01527  Topoisomerase II inhibitor
- Target-based classification of drugs > Enzymes > Isomerases (EC5) > DNA topoisomerase > TOP2

Comment:
- anthraquinone derivative

Cross-references:
- CAS: 119221-49-7
- PubChem: 47206520
- LigandBox: D04685
